KIF3B: pathway-derived functional interactions
Reactome functional interaction network. Organism: Homo sapiens.

KIF3B is functionally linked, without direction, to [same complex, shared input] ACTR10, ACTR1A, ARCN1, CAPZA1, CAPZA2, CAPZA3, CAPZB, CLUAP1, COPA, COPB1, COPB2, COPE, COPG1, COPG2, COPZ1, COPZ2, DCTN1, DCTN2, DCTN3, DCTN4, DCTN5, DCTN6, DYNC2H1, DYNC2I1, DYNC2I2, DYNC2LI1, DYNLL1, DYNLL2, DYNLRB1, DYNLRB2, IFT122, IFT140, IFT172, IFT20, IFT22, IFT25, IFT27, IFT43, IFT46, IFT52, IFT56, IFT57, IFT70B, IFT74, IFT80, IFT81, IFT88, KDELR1, KDELR2, KDELR3, KIF3A, KIFAP3, RAB1B, RAB4A, SEC22B, SURF4, TMED10, TMED2, TMED3, TMED7, TMED9, TRAF3IP1, TTC21B, WDR19, WDR35.
KIF3B is functionally linked, without direction, to [shared input] ACTR1B, BNIP1, DYNC1H1, DYNC1I1, DYNC1I2, DYNC1LI1, DYNC1LI2, HLA-DPA1, HLA-DPB1, HLA-DQA1, HLA-DQA2, HLA-DQB1, HLA-DQB2, HLA-DRA, HLA-DRB1, HLA-DRB3, HLA-DRB4, HLA-DRB5, NBAS, OSBPL1A, RAB7A, RILP, RINT1, SPTBN2, STX18, USE1, ZW10.